small subunit ribosomal protein S9e
KEGG ortholog K02997
Symbol: RP-S9e, RPS9

[Pathways]
  Ribosome (map03010)
  Coronavirus disease - COVID-19 (map05171)

[Functional classification]
  KEGG Orthology (KO) > Brite Hierarchies > Protein families: genetic information processing > Ribosome
  Ribosome > Ribosomal proteins > Eukaryotes > Small subunit
  Ribosomal proteins [br01610.html] > Ribosomal proteins in prokaryotes and eukaryotes

[Genes in model organisms]
  Homo sapiens (human): RPS9
  Mus musculus (house mouse): Rps9
  Drosophila melanogaster (fruit fly): RpS9
  Caenorhabditis elegans (nematode): rps-9
  Saccharomyces cerevisiae (budding yeast): RPS9B, RPS9A
  Arabidopsis thaliana (thale cress): AT5G15200, AT5G39850
  Rattus norvegicus (rat): Rps9, 120097492, Rps9l1
  Danio rerio (zebrafish): rps9
  Schizosaccharomyces pombe (fission yeast): rps902, rps901
  Oryza sativa japonica (Japanese rice): 4331662, 4350869, 9268088, 9269338

[Cross-references]
  COG: COG0522
  GO: 0022627

[References]
  Bernstein KA et al. The small-subunit processome is a ribosome assembly intermediate. Eukaryot Cell 3:1619-26 (2004) doi:10.1128/EC.3.6.1619-1626.2004
